L-phenylalanine degradation in Xanthomonas campestris pv. campestris (strain ATCC 33913 / DSM 3586 / NCPPB 528 / LMG 568 / P 25)

Class: Amino-acid degradation

Sub-pathway: acetoacetate and fumarate from L-phenylalanine
Step 4 of 6: Homogentisate 1,2-dioxygenase, gene hmgA (XCC0438), UniProt Q8PDA2, EC 1.13.11.5
  homogentisate + O2 = 4-maleylacetoacetate + H(+) [RHEA:15449]
  Cofactors: Fe cation
  Evidence for the pathway: by sequence model
